Reaction: 2-Phospho-D-glycerate + ATP <-> ADP + 2,3-Bisphospho-D-glycerate (SABIO-RK)
Pathways: Glycolysis/Gluconeogenesis
KEGG Reaction: R02664
MetaNetX Reaction: MNXR107651
Rhea Reaction: 42411
MetaCyc Reaction: RXN-20987

Methanothermus fervidus: Phosphotransferases with a carboxyl group as acceptor (EC 2.7.2).
  ATP + 2-Phospho-D-glycerate => ADP + 2,3-Bisphospho-D-glycerate; rate law Michaelis-Menten; pH 7.5, 75 °C; concentration(ATP) 0.01 M, Vmax 0.003333 katal g^-1, concentration(2-Phospho-D-glycerate) 0 to 0.005 M, Km(2-Phospho-D-glycerate) 0.0005 M, kcat 108 s^-1
  ATP + 2-Phospho-D-glycerate => 2,3-Bisphospho-D-glycerate + ADP; rate law Michaelis-Menten; pH 7.5, 75 °C; concentration(2-Phospho-D-glycerate) 0.005 M, Km(ATP) 0.0027 M, concentration(ATP) 0 to 0.01 M, kcat 108 s^-1, Vmax 0.003333 katal g^-1